MNXR162638: Assumed Passive Diffusion into Extracellular Space

Reaction: L-selenomethionine (MNXM1676) [side 1] = L-selenomethionine (MNXM1676) [side 2]
Mass and charge balanced. Transport between compartments.
Compounds:
- L-selenomethionine (MNXM1676; chebi:62621), C5H11NO2Se, charge 0, SMILES C[Se]CC[C@H]([NH3+])C(=O)[O-]

The same reaction in each source database:
- BiGG SELMETHt2e (Assumed Passive Diffusion into Extracellular Space): Selenomethionine [cytosol] = Selenomethionine [extracellular]
- VMH SELMETHt2e: selenomethionine [extracellular] => selenomethionine [cytosol]
